hypothetical protein (PA4507)

Organism: Pseudomonas aeruginosa PAO1
Location: Cytoplasmic Membrane
General function: amino acid transport

Gene Ontology
Component: membrane
Process: amino acid transport